BAY-876
Homo sapiens, Comparative Toxicogenomics Database, MeSH C000620175

BAY-876 affects the localization of protein:
- SLC2A1 (PMID 35714947)

Interactions in context:
- BAY-876 inhibits the reaction [Arsenic Trioxide affects the localization of SLC2A1 protein] (PMID 35714947)

Effects on cell and tissue processes:
- Arsenic Trioxide inhibits the reaction [[BAY-876 results in decreased DNA replication] which results in decreased cell population proliferation], in Hepatocytes, Cell Line (PMID 35714947)
- BAY-876 inhibits the reaction [[Arsenic Trioxide results in increased DNA replication] which results in increased cell population proliferation], in Hepatocytes, Cell Line (PMID 35714947)
- [BAY-876 results in decreased DNA replication] which results in decreased cell population proliferation, in Hepatocytes, Cell Line (PMID 35714947)
- BAY-876 results in decreased DNA replication, in Hepatocytes, Cell Line (PMID 35714947)
- BAY-876 inhibits the reaction [[Arsenic Trioxide affects glucose import] which results in increased uptake of 2-(N-(7-nitrobenz-2-oxa-1,3-diazol-4-yl)amino)-2-deoxyglucose], in Hepatocytes, Cell Line (PMID 35714947)
